A human disease entry

## Pathogens
  Mycobacterium ulcerans

This disease is Buruli ulcer.
KEGG disease H01042
Category: Bacterial infectious disease

Buruli ulcer (BU) is a neglected emerging disease that has recently been reported in some countries especially in central and western Africa. BU is a serious necrotizing cutaneous infection caused by Mycobacterium ulcerans that is related to the aquatic environment. BU is characterized by indolent, typically painless necrotizing skin lesions.

## Parent group
  Nontuberculous mycobacterial infection

## Classification
  Human diseases in ICD-11 classification > 01 Certain infectious or parasitic diseases > Mycobacterial diseases > 1B21  Infections due to non-tuberculous mycobacteria
  Genome-based classification of infectious diseases > Bacterial infections > Infections caused by actinobacteria

## Cross-references
  ICD-11: 1B21.20
  MeSH: D054312

## References
  Merritt RW et al. Ecology and transmission of Buruli ulcer disease: a systematic review. PLoS Negl Trop Dis 4:e911 (2010) doi:10.1371/journal.pntd.0000911
  Walsh DS et al. Buruli ulcer: Advances in understanding Mycobacterium ulcerans infection. Dermatol Clin 29:1-8 (2011) doi:10.1016/j.det.2010.09.006
  Converse PJ et al. Treating Mycobacterium ulcerans disease (Buruli ulcer): from surgery to antibiotics, is the pill mightier than the knife? Future Microbiol 6:1185-98 (2011) doi:10.2217/fmb.11.101
